CCDC92 (Homo sapiens): relations recorded in Comparative Toxicogenomics Database
This database curates links between chemicals and genes. Its gene-to-gene pairs are inferred by rule, often only because both genes are linked to the same chemical, so the cited papers may not show a direct effect.

CCDC92 has its expression controlled by NOG [PMID 27188386]; PPARA [PMID 19710929].
CCDC92 has its state changed by ABCC1 [PMID 12018890, 23052202, 26598702]; AQP9 [PMID 15336539, 16968895, 19100828, 23563754, 25953102, 26598702]; CSF3 [PMID 22940758, 26598702]; SLC2A1 [PMID 17064664, 26598702].
CCDC92 is affected by Arsenic Trioxide [PMID 26598702]; CGP 52608 [PMID 28238834]; Copper [PMID 24690739]; N-methyl-4-phenylpyridinium [PMID 24810058]; Resveratrol [PMID 23557933]; all-trans-retinoic acid [PMID 33167477]; atrazine [PMID 22378314]; azoxystrobin [PMID 33512557]; benzo[a]pyrene [PMID 20106945, 21632981, 27901495]; benzo[e]pyrene [PMID 30157460]; bisphenol A [PMID 31601247]; cadmium atom [PMID 35301059]; copper(II) sulfate [PMID 19549813]; cyclosporin A [PMID 25562108]; dicrotophos [PMID 28302478]; disulfiram [PMID 24690739]; dorsomorphin [PMID 27188386]; doxorubicin [PMID 29803840]; entinostat [PMID 26272509, 27188386]; ethyl methanesulfonate [PMID 23649840]; formaldehyde [PMID 23649840]; isobutanol [PMID 29432896]; methapyrilene [PMID 30157460]; methyl methanesulfonate [PMID 23649840]; paracetamol [PMID 29067470, 30723492].
CCDC92 is affected by pirinixic acid [PMID 19710929]; quercetin [PMID 21632981]; sodium arsenite [PMID 34032870]; sunitinib [PMID 31533062]; urethane [PMID 28818685]; valproic acid [PMID 23179753, 25979313, 28001369, 29154799].
CCDC92 is in a complex with RORA.